MNXR157978: reaction in the MetaNetX namespace

Reaction: guatrna + diphosphate + AMP = trnagua + ATP + guanine
Not balanced or not checked.
Compounds:
- guatrna (MNXM1093079; biggM:guatrna)
- diphosphate (MNXM11; chebi:33019), HO7P2, charge -3, SMILES [H]OP(=O)([O-])OP(=O)([O-])[O-]
- AMP (MNXM728294; chebi:456215), C10H12N5O7P, charge -2, SMILES NC1=NC=NC2=C1N=CN2[C@@H]1O[C@H](COP(=O)([O-])[O-])[C@@H](O)[C@H]1O
- trnagua (MNXM1094312; biggM:trnagua)
- ATP (MNXM3; chebi:30616), C10H12N5O13P3, charge -4, SMILES NC1=NC=NC2=C1N=CN2[C@@H]1O[C@H](COP(=O)([O-])OP(=O)([O-])OP(=O)([O-])[O-])[C@@H](O)[C@H]1O
- guanine (MNXM733114; chebi:16235), C5H5N5O, charge 0, SMILES NC1=NC2=C(N=CN2)C(=O)N1

The same reaction in each source database:
- BiGG GTRNA: AMP C10H12N5O7P + Diphosphate + guatrna = ATP C10H12N5O13P3 + Guanine + trnagua
